Reaction: UDPglucuronate + Rosmarinate <-> Unknown + UDP (SABIO-RK)

Homo sapiens:
  - UDPglucuronate + Rosmarinate => Unknown + UDP; rate law Michaelis-Menten; Vmax 9.167e-09 ± 2.1e-09 mol s^-1 g^-1, Vmax/Km(Rosmarinate) 3.883e-05 ± 7.367e-06 l g^-1 s^-1, Km(Rosmarinate) 0.000241 ± 6e-05 M, concentration(Rosmarinate) 4e-06 to 0.0004 M